inaa (ZFIN:ZDB-GENE-060531-65)
GO-CAM causal activity model. Organism: Danio rerio.

Other statements:
- inaa (located in intermediate filament) [direct assay: PMID 27159642]